# References for The Ca2+:Cation Antiporter (CaCA) Family (TC 2.A.19)

Altimimi, H.F., E.H. Fung, R.J. Winkfein, and P.P. Schnetkamp. (2010). Residues contributing to the Na+-binding pocket of the SLC24 Na+/Ca2+-K+ Exchanger NCKX2. J. Biol. Chem. 285: 15245-15255.
Annunziato, L., G. Pignataro, and G.F. Di Renzo. (2004). Pharmacology of brain Na+/Ca2+ exchanger: from molecular biology to therapeutic perspectives. Pharmacol Rev 56: 633-654.
Besserer, G.M., D.A. Nicoll, J. Abramson, and K.D. Philipson. (2012). Characterization and purification of a Na+/Ca2+ exchanger from an archaebacterium. J. Biol. Chem. 287: 8652-8659.
Besserer, G.M., M. Ottolia, D.A. Nicoll, V.Chaptal, D. Cascio, K.D. Philipson, and J. Abramson. (2007). The second Ca2+-binding domain of the Na+–Ca2+ exchanger is essential for regulation: Crystal structures and mutational analysis. Proc. Natl. Acad. Sci. U.S.A. 104(47):18467-18472.
Boscia, F., V. de Rosa, M. Cammarota, A. Secondo, A. Pannaccione, and L. Annunziato. (2020). The Na/Ca exchangers in demyelinating diseases. Cell Calcium 85: 102130.
Bowman, B.J., S. Abreu, E. Margolles-Clark, M. Draskovic, and E.J. Bowman. (2011). Role of four calcium transport proteins, encoded by nca-1, nca-2, nca-3, and cax, in maintaining intracellular calcium levels in Neurospora crassa. Eukaryot. Cell. 10: 654-661.
Cagnac, O., M. Leterrier, M. Yeager, and E. Blumwald. (2007). Identification and characterization of Vnx1p, a novel type of vacuolar monovalent cation/H+ antiporter of Saccharomyces cerevisiae. J. Biol. Chem. 282: 24284-24293.
Cai, X. and J. Lytton. (2004). Molecular cloning of a sixth member of the K+-dependent Na+/Ca2+ exchanger gene family, NCKX6. J. Biol. Chem. 279: 5867-5876.
Cheng N.H., J.K. Pittman, T. Shigaki, J. Lachmansingh, S. LeClere, B. Lahner, D.E. Salt, K.D. Hirschi. (2005). Functional association of Arabidopsis CAX1 and CAX3 is required for normal growth and ion homeostasis. Plant Physiol. 138: 2048-2060.
Cheng, N.H., J.K. Pittman, T. Shigaki, and K.D. Hirschi. (2002). Characterization of CAX4, an Arabidopsis H+/cation antiporter. Plant Physiol. 128: 1245-1254.
Cheng, P.C., Y.C. Wang, Y.S. Chen, R.C. Cheng, J.J. Yang, and R.C. Huang. (2018). Differential regulation of nimodipine-sensitive and -insensitive Ca influx by the Na/Ca exchanger and mitochondria in the rat suprachiasmatic nucleus neurons. J Biomed Sci 25: 44.
Cheng, R.C., P.C. Cheng, Y.C. Wang, and R.C. Huang. (2019). Role of Intracellular Na in the Regulation of [Ca] in the Rat Suprachiasmatic Nucleus Neuron.s. Int J Mol Sci 20:.
Chung, Y.-J., C. Krueger, D. Metzgar, and M.H. Saier, Jr. (2001). Size comparisons among integral membrane transport protein homologues in Bacteria, Archaea, and Eucarya. J. Bacteriol. 183: 1012-1021.
Cui, S., H. Liu, Y. Wu, L. Zhang, and S. Nie. (2023). Genome-Wide Identification of Genes and Functional Analysis of Involved in Ca Transport and Ca Deficiency-Induced Tip-Burn in Chinese Cabbage ( L. ssp. ). Genes (Basel) 14:.
Cunningham, K.W. and G.R. Fink. (1996). Calcineurin inhibits VCX1-dependent H+/Ca2+ exchange and induces Ca2+ ATPases in Saccharomyces cerevisiae. Mol. Cell. Biol. 16: 2226-2237.
De Marchi, U., J. Santo-Domingo, C. Castelbou, I. Sekler, A. Wiederkehr, and N. Demaurex. (2014). NCLX protein, but not LETM1, mediates mitochondrial Ca2+ extrusion, thereby limiting Ca2+-induced NAD(P)H production and modulating matrix redox state. J. Biol. Chem. 289: 20377-20385.
de Souza Degenhardt, M.F., P.A.M. Vitale, L.A. Abiko, M. Zacharias, M. Sattler, C.L.P. Oliveira, and R.K. Salinas. (2021). Molecular insights on CALX-CBD12 interdomain dynamics from MD simulations, RDCs, and SAXS. Biophys. J. 120: 3664-3675.
DiPolo, R. and L. Beauge. (2006). Sodium/calcium exchanger: influence of metabolic regulation on ion carrier interactions. Physiol. Rev. 86: 155-203.
Dong, H., P.E. Light, R.J. French, and J. Lytton. (2001). Electrophysiological characterization and ionic stoichiometry of the rat brain K+-dependent NA(+)/Ca2+ exchanger, NCKX2. J. Biol. Chem. 276: 25919-25928.
Dong, Y., Z. Yu, Y. Li, B. Huang, Q. Bai, Y. Gao, Q. Chen, N. Li, L. He, and Y. Zhao. (2024). Structural insight into the allosteric inhibition of human sodium-calcium exchanger NCX1 by XIP and SEA0400. EMBO. J. 43: 14-31.
Drago, I., P. Pizzo, and T. Pozzan. (2011). After half a century mitochondrial calcium in- and efflux machineries reveal themselves. EMBO. J. 30: 4119-4125.
Eide, D.J. (1998). The molecular biology of metal ion transport in Saccharomyces cerevisiae. Annu. Rev. Nutr. 18: 441-469.
Ferrada, E. and G. Superti-Furga. (2022). A structure and evolutionary-based classification of solute carriers. iScience 25: 105096.
Fujisawa M., Wada Y., Tsuchiya T. and Ito M. (2009). Characterization of Bacillus subtilis YfkE (ChaA): a calcium-specific Ca2+/H+ antiporter of the CaCA family. Arch Microbiol. 191(8):649-57.
Gaash, R., M. Elazar, K. Mizrahi, M. Avramov-Mor, I. Berezin, and O. Shaul. (2013). Phylogeny and a structural model of plant MHX transporters. BMC Plant Biol 13: 75.
Giladi, M. and D. Khananshvili. (2013). Molecular determinants of allosteric regulation in NCX proteins. Adv Exp Med Biol 961: 35-48.
Giladi, M., L. Fojtík, T. Strauss, B. Da''adoosh, R. Hiller, P. Man, and D. Khananshvili. (2024). Structural dynamics of Na and Ca interactions with full-size mammalian NCX. Commun Biol 7: 463.
Ginger, R.S., S.E. Askew, R.M. Ogborne, S. Wilson, D. Ferdinando, T. Dadd, A.M. Smith, S. Kazi, R.T. Szerencsei, R.J. Winkfein, P.P. Schnetkamp, and M.R. Green. (2008). SLC24A5 encodes a trans-Golgi network protein with potassium-dependent sodium-calcium exchange activity that regulates human epidermal melanogenesis. J. Biol. Chem. 283(9): 5486-5495.
Goetzl, E.J., V.H. Srihari, M. Mustapic, D. Kapogiannis, and G.R. Heninger. (2022). Abnormal levels of mitochondrial Ca channel proteins in plasma neuron-derived extracellular vesicles of early schizophrenia. FASEB J. 36: e22466.
Gök, C., F. Plain, A.D. Robertson, J. Howie, G.S. Baillie, N.J. Fraser, and W. Fuller. (2020). Dynamic Palmitoylation of the Sodium-Calcium Exchanger Modulates Its Structure, Affinity for Lipid-Ordered Domains, and Inhibition by XIP. Cell Rep 31: 107697.
Gomez-Villafuertes, R., B. Mellström, and J.R. Naranjo. (2007). Searching for a role of NCX/NCKX exchangers in neurodegeneration. Mol Neurobiol 35: 195-202.
Gotoh, Y., S. Kita, M. Fujii, H. Tagashira, I. Horie, Y. Arai, S. Uchida, and T. Iwamoto. (2015). Genetic knockout and pharmacologic inhibition of NCX2 cause natriuresis and hypercalciuria. Biochem. Biophys. Res. Commun. 456: 670-675.
Guntupalli, V., R. Wan, L. Liu, W. Gu, S. Xie, and P. Gao. (2024). Solute Carrier Family 26 Member 4 (SLC26A4), A Potential Therapeutic Target for Asthma. J Respir Biol Transl Med 1:.
Hakimi, S., P. Dutta, and A.T. Layton. (2023). Coupling of renal sodium and calcium transport: a modeling analysis of transporter inhibition and sex differences. Am. J. Physiol. Renal Physiol 325: F536-F551.
Haynes, W.J., C. Kung, Y. Saimi, and R.R. Preston. (2002). An exchanger-like protein underlies the large Mg2+ current in Paramecium. Proc. Natl. Acad. Sci. USA 99: 15717-15722.
Hirschi, K.D., R.G. Zhen, K.W. Cunningham, P.A. Rea, and G.R. Fink. (1996). CAX1, an H+/Ca2+ antiporter from Arabidopsis. Proc. Natl. Acad. Sci. USA 93: 8782-8786.
Ivey, D.M., A.A. Guffanti, J. Zemsky, E. Pinner, R. Karpel, E. Padan, S. Schuldiner, and T.A. Krulwich. (1993). Cloning and characterization of a putative Ca2+/H+ antiporter gene from Escherichia coli upon functional complementation of Na+/H+ antiporter-deficient strains by the overexpressed gene. J. Biol. Chem. 268: 11296-11303.
Iwamoto, T., S. Kita, A. Uehara, I. Imanaga, T. Matsuda, A. Baba, and T. Katsuragi. (2004). Molecular determinants of Na+/Ca2+ exchange (NCX1) inhibition by SEA0400. J. Biol. Chem. 279: 7544-7553.
Iwamoto, T., T.Y. Nakamura, Y. Pan, A. Uehara, I. Imanaga, and M. Shigekawa. (1999). Unique topology of the internal repeats in the cardiac Na2+/Ca2+ exchanger. FEBS Lett. 446: 264-268.
John, S.A., B. Ribalet, J.N. Weiss, K.D. Philipson, and M. Ottolia. (2011). Ca2+-dependent structural rearrangements within Na+-Ca2+ exchanger dimers. Proc. Natl. Acad. Sci. USA 108: 1699-1704.
John, S.A., J. Liao, Y. Jiang, and M. Ottolia. (2013). The cardiac Na+-Ca2+ exchanger has two cytoplasmic ion permeation pathways. Proc. Natl. Acad. Sci. USA 110: 7500-7505.
Khananshvili, D. (2021). The Archaeal Na/Ca Exchanger (NCX_Mj) as a Model of Ion Transport for the Superfamily of Ca/CA Antiporters. Front Chem 9: 722336.
Kofuji, P., R.W. Hadley, R.S. Kieval, W.J. Lederer, and D.H. Schulze. (1992). Expression of the Na-Ca exchanger in diverse tissues: a study using the cloned human cardiac Na-Ca exchanger. Am. J. Physiol. 263: C1241-1249.
Kohajda, Z., N. Farkas-Morvay, N. Jost, N. Nagy, A. Geramipour, A. Horváth, R.S. Varga, T. Hornyik, C. Corici, K. Acsai, B. Horváth, J. Prorok, B. Ördög, S. Déri, D. Tóth, J. Levijoki, P. Pollesello, T. Koskelainen, L. Otsomaa, A. Tóth, I. Baczkó, I. Leprán, P.P. Nánási, J.G. Papp, A. Varró, and L. Virág. (2016). The Effect of a Novel Highly Selective Inhibitor of the Sodium/Calcium Exchanger (NCX) on Cardiac Arrhythmias in In Vitro and In Vivo Experiments. PLoS One 11: e0166041.
Komuro, I., K.E. Wenninger, K.D. Philipson, and S. Izumo. (1992). Molecular cloning and characterization of the human cardiac Na+/Ca2+ exchanger cDNA. Proc. Natl. Acad. Sci. USA 89: 4769-4773.
Kraev, A., B.D. Quednau, S. Leach, X.-F. Li, H. Dong, R. Winkfein, M. Perizzolo, X. Cai, R. Yang, K.D. Philipson, and J. Lytton. (2001). Molecular cloning of a third member of the potassium-dependent sodium-calcium exchanger gene family, NCKX3. J. Biol. Chem. 276: 23161-23172.
Lamoureux, G., A. Javelle, S. Baday, S. Wang, and S. Bernèche. (2010). Transport mechanisms in the ammonium transporter family. Transfus Clin Biol 17: 168-175.
Li, X.F., Kiedrowski, L., Tremblay, F., Fernandez, F.R., Perizzolo, M., Winkfein, R.J., Turner, R.W., Bains, J.S., Rancourt, D.E., and Lytton, J. (2006). Importance of K+-dependent Na+/Ca2+-exchanger 2, NCKX2, in motor learning and memory. J. Biol. Chem. 281: 6273-6282.
Liao, J., H. Li, W. Zeng, D.B. Sauer, R. Belmares, and Y. Jiang. (2012). Structural insight into the ion-exchange mechanism of the sodium/calcium exchanger. Science 335: 686-690.
Liao, Q., S.F. Jian, H.X. Song, C.Y. Guan, J.E. Lepo, A.M. Ismail, and Z.H. Zhang. (2019). Balance between nitrogen use efficiency and cadmium tolerance in Brassica napus and Arabidopsis thaliana. Plant Sci 284: 57-66.
Lu, S., Z. Li, A.A. Gorfe, and L. Zheng. (2020). Intracellular Ca regulation of H/Ca antiporter YfkE mediated by a Ca mini-sensor. Proc. Natl. Acad. Sci. USA. [Epub: Ahead of Print]
Marinelli, F. and J.D. Faraldo-Gómez. (2023). The molecular mechanism of selective and active transport in a Na /Ca exchanger. bioRxiv.
Marinelli, F., L. Almagor, R. Hiller, M. Giladi, D. Khananshvili, and J.D. Faraldo-Gómez. (2014). Sodium recognition by the Na+/Ca2+ exchanger in the outward-facing conformation. Proc. Natl. Acad. Sci. USA 111: E5354-5362.
Mei, C., P. Yan, B. Feng, A. Mamat, and J. Wang. (2023). The apple Ca/H exchanger MdCAX2L-2 functions positively in modulation of Ba tolerance. Plant Physiol. Biochem 207: 108314. [Epub: Ahead of Print]
Mei, H., N.H. Cheng, J. Zhao, S. Park, R.A. Escareno, J.K. Pittman, and K.D. Hirschi. (2009). Root development under metal stress in Arabidopsis thaliana requires the H+/cation antiporter CAX4. New Phytol 183: 95-105.
Morris, J., H. Tian, S. Park, C.S. Sreevidya, J.M. Ward, and K.D. Hirschi. (2008). AtCCX3 is an Arabidopsis endomembrane H+ -dependent K+ transporter. Plant Physiol. 148: 1474-1486.
Nagata, A., H. Tagashira, S. Kita, T. Kita, N. Nakajima, K. Abe, A. Iwasaki, and T. Iwamoto. (2020). Genetic knockout and pharmacologic inhibition of NCX1 attenuate hypoxia-induced pulmonary arterial hypertension. Biochem. Biophys. Res. Commun. 529: 793-798.
Nicoll, D.A., M. Ottolia, L. Lu, Y. Lu, and K.D. Philipson. (1999). A new topological model of the cardiac sarcolemmal Na+-Ca2+ exchanger. J. Biol. Chem. 274: 910-917.
Nicoll, D.A., M.R. Sawaya, S. Kwon, D. Cascio, K.D. Philipson, and J. Abramson. (2006). The crystal structure of the primary Ca2+ sensor of the Na+/Ca2+ exchanger reveals a novel Ca2+ binding motif. J. Biol. Chem. 281: 21577-21581.
Nicoll, D.A., S. Longoni, and E.K. Philipson. (1990). Molecular cloning and functional expression of the cardiac sarcolemmal Na+-Ca2+ exchanger. Science 250: 562-565.
Nishiyama, K., K. Tanioka, Y.T. Azuma, S. Hayashi, Y. Fujimoto, N. Yoshida, S. Kita, S. Suzuki, H. Nakajima, T. Iwamoto, and T. Takeuchi. (2016). Na+/Ca2+ exchanger contributes to stool transport in mice with experimental diarrhea. J Vet Med Sci. [Epub: Ahead of Print]
Nishizawa, T., S. Kita, A.D. Maturana, N. Furuya, K. Hirata, G. Kasuya, S. Ogasawara, N. Dohmae, T. Iwamoto, R. Ishitani, and O. Nureki. (2013). Structural basis for the counter-transport mechanism of a H+/Ca2+ exchanger. Science 341: 168-172.
Osanai, T., M. Tanaka, K. Mikami, M. Kitajima, T. Tomisawa, K. Magota, H. Tomita, and K. Okumura. (2018). Novel anti-aging gene NM_026333 contributes to proton-induced aging via NCX1-pathway. J Mol. Cell Cardiol 125: 174-184.
Oshiyama, N.F., A.H.M. Pereira, A.C. Cardoso, K.G. Franchini, J.W.M. Bassani, and R.A. Bassani. (2022). Developmental differences in myocardial transmembrane Na transport: implications for excitability and Na handling. J. Physiol. [Epub: Ahead of Print]
Ottolia, M. and K.D. Philipson. (2013). NCX1: mechanism of transport. Adv Exp Med Biol 961: 49-54.
Plain, F., S.D. Congreve, R.S.Z. Yee, J. Kennedy, J. Howie, C.W. Kuo, N.J. Fraser, and W. Fuller. (2017). An amphipathic α-helix directs palmitoylation of the large intracellular loop of the sodium/calcium exchanger. J. Biol. Chem. 292: 10745-10752.
Preston, R.R. and C. Kung. (1994). Isolation and characterization of paramecium mutants defective in their response to magnesium. Genetics 137: 759-769.
Qiu, Z., D.A. Nicoll, and K.D. Philipson. (2001). Helix packing of functionally important regions of the cardiac Na+-Ca2+ exchanger. J. Biol. Chem. 276: 194-199.
Radchenko, M.V., K. Tanaka, R. Waditee, S. Oshimi, Y. Matsuzaki, M. Fukuhara, H. Kobayashi, T. Takabe, and T. Nakamura. (2006). Potassium/proton antiport system of Escherichia coli. J. Biol. Chem. 281: 19822-19829.
Ramos, V.M., J.D.C. Serna, E.A. Vilas-Boas, J.V. Cabral-Costa, F.M. Cunha, T. Kataura, V.I. Korolchuk, and A.J. Kowaltowski. (2024). Mitochondrial sodium/calcium exchanger (NCLX) regulates basal and starvation-induced autophagy through calcium signaling. FASEB J. 38: e23454.
Reeves, J.P. (1998). Na2+/Ca2+ exchange and cellular Ca2+ homeostasis. J. Bioenerg. Biomembr. 30: 151-160.
Ren, X. and K.D. Philipson. (2013). The topology of the cardiac Na⁺/Ca²⁺ exchanger, NCX1. J Mol. Cell Cardiol 57: 68-71.
Ren, X., D.A. Nicoll, and K.D. Philipson. (2006). Helix packing of the cardiac Na+-Ca2+ exchanger: proximity of transmembrane segments 1, 2, and 6. J. Biol. Chem. 281: 22808-22814.
Ren, X., D.A. Nicoll, G. Galang, and K.D. Philipson. (2008). Intermolecular cross-linking of Na+-Ca2+ exchanger proteins: evidence for dimer formation. Biochemistry 47: 6081-6087.
Ren, X., D.A. Nicoll, L. Xu, Z. Qu, and K.D. Philipson. (2010). Transmembrane segment packing of the Na+/Ca2+ exchanger investigated with chemical cross-linkers. Biochemistry 49: 8585-8591.
Ridilla M., Narayanan A., Bolin JT. and Yernool DA. (2012). Identification of the dimer interface of a bacterial Ca(2+)/H(+) antiporter. Biochemistry. 51(48):9603-11.
Sääf, A., L. Baars, and G. von Heijne. (2001). The internal repeats in the Na+/Ca2+ exchanger-related Escherichia coli protein YrbG have opposite membrane topologies. J. Biol. Chem. 276: 18905-18907.
Saier, M.H., Jr., B.H. Eng, S. Fard, J. Garg, D.A. Haggerty, W.J. Hutchinson, D.L. Jack, E.C. Lai, H.J. Liu, D.P. Nusinew, A.M. Omar, S.S. Pao, I.T. Paulsen, J.A. Quan, M. Sliwinski, T.-T. Tseng, S. Wachi, and G.B. Young. (1999). Phylogenetic characterization of novel transport protein families revealed by genome analyses. Biochim. Biophys. Acta 1422: 1-56.
Sasaki, H., I. Nakagawa, T. Furuta, S. Yokoyama, Y. Morisaki, Y. Saito, and H. Nakase. (2024). Mitochondrial Calcium Uniporter (MCU) is Involved in an Ischemic Postconditioning Effect Against Ischemic Reperfusion Brain Injury in Mice. Cell Mol Neurobiol 44: 32.
Schnetkamp, P.P. (2004). The SLC24 Na+/Ca2+-K+ exchanger family: vision and beyond. Pflugers Arch 447: 683-688.
Schwarz E.M., Benzer S. (1997). Calx, a Na-Ca exchanger gene of Drosophila melanogaster. Proc. Natl. Acad. Sci U.S.A. 94: 10249-10254.
Secondo, A., G. Pignataro, P. Ambrosino, A. Pannaccione, P. Molinaro, F. Boscia, M. Cantile, O. Cuomo, A. Esposito, M.J. Sisalli, A. Scorziello, N. Guida, S. Anzilotti, F. Fiorino, B. Severino, V. Santagada, G. Caliendo, G. Di Renzo, and L. Annunziato. (2015). Pharmacological characterization of the newly synthesized 5-amino-N-butyl-2-(4-ethoxyphenoxy)-benzamide hydrochloride (BED) as a potent NCX3 inhibitor that worsens anoxic injury in cortical neurons, organotypic hippocampal cultures, and ischemic brain. ACS Chem Neurosci 6: 1361-1370.
Segarra, V.A. and L. Thomas. (2008). Topology mapping of the vacuolar Vcx1p Ca2+/H+ exchanger from Saccharomyces cerevisiae. Biochem. J. 414: 133-141.
Sharma, V., S. Roy, I. Sekler, and D.M. O''Halloran. (2017). The NCLX-type Na+/Ca2+ exchanger NCX-9 is required for patterning of neural circuits in Caenorhabditis elegans. J. Biol. Chem. [Epub: Ahead of Print]
Shaul O., D.W. Hilgemann, J. de-Almeida-Engler, M. Van Montagu, D. Inze, G. Galili. (1999). Cloning and characterization of a novel Mg(2+)/H(+) exchanger. EMBO. J. 18: 3973-3980.
Shenoda, B. (2015). The role of Na+/Ca2+ exchanger subtypes in neuronal ischemic injury. Transl Stroke Res 6: 181-190.
Shigaki, T., Barkla, B.J., Miranda-Vergara, M.C., Zhao, J., Pantoja, O., and Hirschi, K.D. (2005). Identification of a crucial histidine involved in metal transport activity in the Arabidopsis cation/H+ exchanger CAX1. J. Biol. Chem. 280: 30136-30142.
Shigaki, T., J.K. Pittman, and K.D. Hirschi. (2003). Manganese specificity determinants in the Arabidopsis metal/H+ antiporter CAX2. J. Biol. Chem. 278: 6610-6617.
Shigaki, T., N. Cheng, J.K. Pittman, and K. Hirschi. (2001). Structural determinants of Ca2+ transport in the Arabidopsis H+/Ca2+ antiporter CAX1. J. Biol. Chem. 276: 43152-43159.
Singh, A.K., R. Kumar, A.K. Tripathi, B.K. Gupta, A. Pareek, and S.L. Singla-Pareek. (2015). Genome-wide investigation and expression analysis of Sodium/Calcium exchanger gene family in rice and Arabidopsis. Rice (N Y) 8: 54.
Su, Y.-H. and V.D. Vacquier. (2002). A flagellar K+-dependent Na+/Ca2+ exchanger keeps Ca2+ low in sea urchin spermatozoa. Proc. Natl. Acad. Sci. USA 99: 6743-6748.
Tao, R., A.D. Robertson, W. Fuller, and C. Gök. (2024). Palmitoylation and regulation of potassium dependent sodium/calcium exchangers (NCKX). Biosci Rep. [Epub: Ahead of Print]
Tedeschi, V., M.J. Sisalli, A. Pannaccione, I. Piccialli, P. Molinaro, L. Annunziato, and A. Secondo. (2022). Na/Ca exchanger isoform 1 (NCX1) and canonical transient receptor potential channel 6 (TRPC6) are recruited by STIM1 to mediate Store-Operated Calcium Entry in primary cortical neurons. Cell Calcium 101: 102525.
Thakur, A. and A.K. Bachhawat. (2010). The role of transmembrane domain 9 in substrate recognition by the fungal high-affinity glutathione transporters. Biochem. J. 429: 593-602.
Van Eylen, F., A. Bollen, and A. Herchuelz. (2001). NCX1 Na/Ca exchanger splice variants in pancreatic islet cells. J Endocrinol 168: 517-526.
Verkhratsky, A., M. Trebak, F. Perocchi, D. Khananishvili, and I. Sekler. (2017). Crosslink of calcium and sodium signalling in health and disease. Exp Physiol. [Epub: Ahead of Print]
Visser, F., V. Valsecchi, L. Annunziato, and J. Lytton. (2007). Analysis of ion interactions with the K+-dependent Na+/Ca+ exchangers NCKX2, NCKX3, and NCKX4. Identification of THR-551 as a key residue in defining the apparent K+ affinity of NCKX2. J. Biol. Chem. 282: 4453-4462.
Waditee, R., G.S. Hossain, Y. Tanaka, T. Nakamura, M. Shikata, J. Takano, T. Takabe, and T. Takabe. (2004). Isolation and functional characterization of Ca2+/H+ antiporters from cyanobacteria. J. Biol. Chem. 279: 4330-4338.
Waight, A.B., B.P. Pedersen, A. Schlessinger, M. Bonomi, B.H. Chau, Z. Roe-Zurz, A.J. Risenmay, A. Sali, and R.M. Stroud. (2013). Structural basis for alternating access of a eukaryotic calcium/proton exchanger. Nature 499: 107-110.
Wang S., Choi M., Richardson AS., Reid BM., Seymen F., Yildirim M., Tuna E., Gencay K., Simmer JP. and Hu JC. (2014). STIM1 and SLC24A4 Are Critical for Enamel Maturation. J Dent Res. 93(7 Suppl):94S-100S.
Wang, Y.C., Y.S. Chen, R.C. Cheng, and R.C. Huang. (2015). Role of Na⁺/Ca²⁺ exchanger in Ca²⁺ homeostasis in rat suprachiasmatic nucleus neurons. J Neurophysiol 113: 2114-2126.
Wei, Y., J. Liu, Y. Ma, and T.A. Krulwich. (2007). Three putative cation/proton antiporters from the soda lake alkaliphile Alkalimonas amylolytica N10 complement an alkali-sensitive Escherichia coli mutant. Microbiology. 153: 2168-2179.
Wei, Y.L., Y.Q. Lei, Z.J. Ye, X.D. Zhuang, L.P. Zhu, X.R. Wang, and H. Cao. (2022). Effects of bepridil on early cardiac development of zebrafish. Cell Tissue Res 1-17. [Epub: Ahead of Print]
Wu, M., S. Tong, J. Gonzalez, V. Jayaraman, J.L. Spudich, and L. Zheng. (2011). Structural basis of the Ca2+ inhibitory mechanism of Drosophila Na+/Ca2+ exchanger CALX and its modification by alternative splicing. Structure 19: 1509-1517.
Wunderlich, J. (2022). Updated List of Transport Proteins in. Front Cell Infect Microbiol 12: 926541.
Xue, J., W. Zeng, Y. Han, S. John, M. Ottolia, and Y. Jiang. (2023). Structural mechanisms of the human cardiac sodium-calcium exchanger NCX1. Nat Commun 14: 6181.
Yamada N., Theerawitaya C., Cha-um S., Kirdmanee C. and Takabe T. (2014). Expression and functional analysis of putative vacuolar Ca2+-transporters (CAXs and ACAs) in roots of salt tolerant and sensitive rice cultivars. Protoplasma. 251(5):1067-75.
Yang, H., K.C. Choi, E.M. Jung, B.S. An, S.H. Hyun, and E.B. Jeung. (2013). Expression and regulation of sodium/calcium exchangers, NCX and NCKX, in reproductive tissues: do they play a critical role in calcium transport for reproduction and development? Adv Exp Med Biol 961: 109-121.
Yuan, J., C. Yuan, M. Xie, L. Yu, L. Bruschweiler-Li, and R. Bruschweiler. (2018). The Intracellular Loop of the Na+/Ca2+ Exchanger Contains an "Awareness Ribbon" Shaped Two-helix Bundle Domain. Biochemistry. [Epub: Ahead of Print]
Zhang, X., M. Zhang, T. Takano, and S. Liu. (2011). Characterization of an AtCCX5 gene from Arabidopsis thaliana that involves in high-affinity K+ uptake and Na+ transport in yeast. Biochem. Biophys. Res. Commun. 414: 96-100.
Zhao, J., B.J. Barkla, J. Marshall, J.K. Pittman, and K.D. Hirschi. (2008). The Arabidopsis cax3 mutants display altered salt tolerance, pH sensitivity and reduced plasma membrane H+-ATPase activity. Planta. 227: 659-669.